Metabolic reprogramming of the tumor immune microenvironment in ovarian cancer: A novel orientation for immunotherapy
Metabolic reprogramming of the tumor immune microenvironment in ovarian cancer: A novel orientation for immunotherapy. Yi Lin, et al. Front Immunol. 2022;13:1030831. PMC9613923, F1

Overview of ovarian cancer cell metabolism. (A) Interaction of different metabolic pathways within ovarian cancer cells. There are connections between different metabolisms through metabolites. (B) The heterogeneity of ovarian cancer metabolism is characterized by abnormal glucose and lipid metabolism. During the development of ovarian cancer, different metabolic phenotypes are gradually acquired, such as enhanced OXPHOS, PPP and FAO. ATP, Adenosine triphosphate; FAO, Fatty acid oxidation; OXPHOS, Oxidative phosphorylation; PPP, Pentose phosphate pathway; TCA, Tricarboxylic acid.
